DTDP-L-rhamnose biosynthesis in Neisseria meningitidis serogroup B (strain ATCC BAA-335 / MC58)

Class: Carbohydrate biosynthesis

Member: dTDP-glucose 4,6-dehydratase, gene rfbB1 (NMB0063), UniProt P55294, EC 4.2.1.46
  dTDP-alpha-D-glucose = dTDP-4-dehydro-6-deoxy-alpha-D-glucose + H2O [RHEA:17221]
  Cofactors: NAD(+)
  Function: Catalyzes the dehydration of dTDP-D-glucose to form dTDP-6-deoxy-D-xylo-4-hexulose via a three-step process involving oxidation, dehydration and reduction.
  Evidence for the pathway: by similarity
